Abcc2, Abcc3, Abcc4 mouse PMID:25952649
GO-CAM causal activity model. Organism: Mus musculus.

Activities:
1. activity of Abcc2 [PMID 25952649]
   is causally upstream of or within xenobiotic transport [PMID 25952649]
2. activity of Abcc3 [PMID 25952649]
   is causally upstream of or within xenobiotic transport [PMID 25952649]
3. activity of Abcc4 [PMID 25952649]
   is causally upstream of or within xenobiotic transport [PMID 25952649]
Other statements:
- Abcc2
- molecular_function
- xenobiotic transport

Gene products: Abcc2, Abcc3, Abcc4